Pathway figure: The effect of Bacopa monnieri on gene expression levels in SH-SY5Y human neuroblastoma cells
Paper: The effect of Bacopa monnieri on gene expression levels in SH-SY5Y human neuroblastoma cells. How-Wing Leung, et al. PLoS One. 2017;12(8):e0182984. PMC5568221, F6

Caption: The light-blue box summarizes the effect of Bacopa on the three transcription factors identified by the Ingenuity Pathway Analysis (IPA). Bacopa activates ATF4 and NRF2, while it inhibits the function of FOXO3. The color of boxes and arrows indicates the effects of Bacopa: green indicates increase/activate, orange indicates decrease/inhibit. Blue boxed are three biological endpoints: learning & memory, neuroprotection, and Alzheimer’s disease (AD). Explanation of the numbered connections: (1) ATF4 and NRF2 functionally interact with each other [–]. (2) ATF4 is implicated in memory [–]. (3) NRF is implicated in memory [–]. (4) Translation initiation factor eIF2-alpha stimulates translation of ATF4 [–]. (5) eIF2-alpha is implicated in memory formation [, ]. (6) ATF4 has been implicated in Alzheimer’s disease (AD) [–]. (7) NRF2 has also been linked to AD [, , , ]. (8) NRF2 plays a critical role in neuroprotection [–]. (9) FOXO3 mediates oxidative stress-induced neuronal cell death [–]. Inhibition of FOXO3 by Bacopa could explain its neuroprotective effect.
